Text mining of the figure suggests these Homo sapiens genes: HES1, HES5, THY1, BAX

Caption: miR-140-5p is poorly expressed in GC and THY1 is overexpressed in GC. miR-140-5p down-regulates THY1 expression. THY1 gene activates the Notch signaling pathway, and results in the inhibition of caspase-3 and Bax expression and promotes the expression of Bcl-2, which ultimately affects the proliferation, migration, invasion and apoptosis of GC.
Paper: MicroRNA-140-5p inhibits cell proliferation, migration and promotes cell apoptosis in gastric cancer through the negative regulation of THY1-mediated Notch signaling. Kun Wu, et al. Biosci Rep. 2019 Jul 31;39(7):BSR20181434. PMC6646234, Figure 10
Pathway figure: MicroRNA-140-5p inhibits cell proliferation, migration and promotes cell apoptosis in gastric cancer through the negative regulation of THY1-mediated Notch signaling
